ModelSEED biochemistry: compounds

Stigmastanol (cpd20893): formula C29H52O, charge 0, mass 416.0; SMILES CC[C@H](CC[C@@H](C)[C@H]1CC[C@H]2[C@@H]3CC[C@H]4C[C@@H](O)CC[C@]4(C)[C@H]3CC[C@]12C)C(C)C; InChIKey LGJMUZUPVCAVPU-HRJGVYIJSA-N; synonyms 24alpha-Ethylcholestanol; 24alpha-ethylcholestanol; Fucostanol; Spinastanol; Stigmastan-3-ol; beta-Sitostanol; fucostanol; sitostanol; KEGG C19644; MetaCyc CPD-8481
Aglycon (cpd20894): KEGG C19645; reaction: UDPglucuronate + Aglycon <=> UDP + Acceptor beta-D-glucuronoside (rxn16265)
Pseudotigogenin (cpd20896): formula C27H44O3, charge 0, mass 416.0; SMILES CC1=C(CC[C@@H](C)CO)O[C@H]2C[C@H]3[C@@H]4CC[C@H]5C[C@@H](O)CC[C@]5(C)[C@H]4CC[C@]3(C)[C@@H]12; InChIKey IQDKIMJGXXRZGR-MEBFULDVSA-N; synonyms (25R)-5alpha-Furost-20(22)-ene-3beta,26-diol; KEGG C19648
Pseudosarsasapogenin (cpd20897): formula C27H44O3, charge 0, mass 416.0; SMILES CC1=C(CC[C@H](C)CO)O[C@H]2C[C@H]3C4CC[C@@H]5C[C@@H](O)CC[C@]5(C)[C@H]4CC[C@]3(C)[C@@H]12; InChIKey IQDKIMJGXXRZGR-WZEVQZNYSA-N; synonyms (25S)-5beta-Furost-20(22)-ene-3beta,26-diol; KEGG C19649
Pseudosmilagenin (cpd20898): formula C27H44O3, charge 0, mass 416.0; SMILES CC1=C(CC[C@@H](C)CO)O[C@H]2C[C@H]3[C@@H]4CC[C@@H]5C[C@@H](O)CC[C@]5(C)[C@H]4CC[C@]3(C)[C@@H]12; InChIKey IQDKIMJGXXRZGR-HUEIYZRMSA-N; synonyms (25R)-5beta-Furost-20(22)-ene-3beta,26-diol; KEGG C19650
Ergostanol (cpd20899): formula C28H50O, charge 0, mass 402.0; SMILES CC(C)[C@@H](C)CC[C@@H](C)[C@H]1CC[C@H]2[C@@H]3CC[C@H]4C[C@@H](O)CC[C@]4(C)[C@H]3CC[C@]12C; InChIKey ARYTXMNEANMLMU-OZEQXKMUSA-N; synonyms (24S)-5alpha-Ergostan-3beta-ol; KEGG C19651
alpha-Ergostenol (cpd20900): formula C28H48O, charge 0, mass 400.0; SMILES CC(C)[C@@H](C)CC[C@@H](C)[C@H]1CCC2=C3CC[C@H]4C[C@@H](O)CC[C@]4(C)[C@H]3CC[C@@]21C; InChIKey AWYDNKRGSOPYQB-ZHYOCZQLSA-N; synonyms 5alpha-Ergosta-8(14)-ene-3beta-ol; KEGG C19652
Lumisterol (cpd20901): formula C28H44O, charge 0, mass 396.0; SMILES CC(C)[C@@H](C)/C=C/[C@@H](C)[C@H]1CC[C@H]2C3=CC=C4C[C@@H](O)CC[C@@]4(C)[C@H]3CC[C@]12C; InChIKey DNVPQKQSNYMLRS-OJBTWCRJSA-N; synonyms 9beta,10alpha-Ergosta-5,7,22-trien-3beta-ol; KEGG C19653; MetaCyc LUMISTEROL
Gorgosterol (cpd20903): formula C30H50O, charge 0, mass 426.0; SMILES CC(C)[C@@H](C)[C@@]1(C)C[C@@H]1[C@@H](C)[C@H]1CC[C@H]2[C@@H]3CC=C4C[C@@H](O)CC[C@]4(C)[C@H]3CC[C@]12C; InChIKey YRPMZHRSQIFCLR-PVNJCSFGSA-N; synonyms Gorgost-5-en-3beta-ol; KEGG C19655
Sarcoaldesterol A (cpd20904): formula C30H52O4, charge 0, mass 476.0; SMILES CC(C)[C@@H](C)[C@@]1(C)C[C@@H]1[C@@H](C)[C@H]1CC[C@H]2[C@@H]3C[C@@H](O)[C@@]4(O)C[C@@H](O)CC[C@]4(C)[C@H]3[C@H](O)C[C@]12C; InChIKey WIHVWOTVUSDCRF-LYBIKMEUSA-N; synonyms (3beta,5alpha,6beta,11alpha)-Gorgostane-3,5,6,11-tetrol; KEGG C19656
Acanthasterol (cpd20905): formula C30H50O, charge 0, mass 426.0; SMILES CC(C)[C@@H](C)[C@@]1(C)C[C@@H]1[C@@H](C)[C@H]1CC[C@H]2C3=CC[C@H]4C[C@@H](O)CC[C@]4(C)[C@H]3CC[C@]12C; InChIKey BCSYINLZVJHZSJ-QZLDXEKESA-N; synonyms (3beta,5alpha)-Gorgost-7-en-3-ol; KEGG C19657
Cardanolide (cpd20906): formula C23H36O2, charge 0, mass 344.0; SMILES C[C@]12CC[C@H]3[C@@H](CCC4CCCC[C@@]43C)[C@H]1CC[C@@H]2[C@@H]1COC(=O)C1; InChIKey AQARKTASOBROAE-OCYOQFCJSA-N; KEGG C19658
5alpha-Cholane (cpd20907): formula C24H42, charge 0, mass 330.0; SMILES CCC[C@@H](C)[C@H]1CC[C@H]2[C@@H]3CC[C@H]4CCCC[C@]4(C)[C@H]3CC[C@]12C; InChIKey QSHQKIURKJITMZ-VVVZRFTHSA-N; synonyms Allocholane; KEGG C19659
Bufanolide (cpd20908): formula C24H38O2, charge 0, mass 358.0; SMILES C[C@]12CC[C@H]3[C@@H](CCC4CCCC[C@@]43C)[C@H]1CC[C@@H]2[C@H]1CCC(=O)OC1; InChIKey PXOHOSHERMSUCD-YQMMVUDVSA-N; KEGG C19660
Cholestane (cpd20909): formula C27H48, charge 0, mass 372.0; SMILES CC(C)CCC[C@@H](C)[C@H]1CC[C@H]2[C@@H]3CCC4CCCC[C@]4(C)[C@H]3CC[C@]12C; InChIKey XIIAYQZJNBULGD-LDHZKLTISA-N; KEGG C19661
Spirostan (cpd20910): formula C27H44O2, charge 0, mass 400.0; SMILES CC1CC[C@@]2(OC1)O[C@H]1C[C@H]3[C@@H]4CCC5CCCC[C@]5(C)[C@H]4CC[C@]3(C)[C@H]1[C@@H]2C; InChIKey INLFWQCRAJUDCR-LHVCHFHMSA-N; KEGG C19662
Furostan (cpd20911): formula C27H46O, charge 0, mass 386.0; SMILES CC(C)CCC1O[C@H]2C[C@H]3[C@@H]4CCC5CCCC[C@]5(C)[C@H]4CC[C@]3(C)[C@H]2[C@@H]1C; InChIKey CTYOUOHIEXEYAW-ACOCQKODSA-N; KEGG C19663
Ergostane (cpd20912): formula C28H50, charge 0, mass 386.0; SMILES CC(C)[C@@H](C)CC[C@@H](C)[C@H]1CC[C@H]2[C@@H]3CCC4CCCC[C@]4(C)[C@H]3CC[C@]12C; InChIKey WAAWMJYYKITCGF-ADGVWNIHSA-N; KEGG C19664
5alpha-Campestane (cpd20913): formula C28H50, charge 0, mass 386.0; SMILES CC(C)[C@H](C)CC[C@@H](C)[C@H]1CC[C@H]2[C@@H]3CC[C@H]4CCCC[C@]4(C)[C@H]3CC[C@]12C; InChIKey WAAWMJYYKITCGF-IOIYRQMXSA-N; synonyms (24R)-24-Methyl-5alpha-cholestane; KEGG C19665
Stigmastane (cpd20914): formula C29H52, charge 0, mass 400.0; SMILES CC[C@H](CC[C@@H](C)[C@H]1CC[C@H]2[C@@H]3CCC4CCCC[C@]4(C)[C@H]3CC[C@]12C)C(C)C; InChIKey GKBHKNPLNHLYHT-LWQAOISPSA-N; KEGG C19666
5alpha-Poriferastane (cpd20915): formula C29H52, charge 0, mass 400.0; SMILES CC[C@@H](CC[C@@H](C)[C@H]1CC[C@H]2[C@@H]3CC[C@H]4CCCC[C@]4(C)[C@H]3CC[C@]12C)C(C)C; InChIKey GKBHKNPLNHLYHT-OHWAHKCESA-N; KEGG C19667
Gorgostane (cpd20916): formula C30H52, charge 0, mass 412.0; SMILES CC(C)[C@@H](C)[C@@]1(C)C[C@@H]1[C@@H](C)[C@H]1CC[C@H]2[C@@H]3CCC4CCCC[C@]4(C)[C@H]3CC[C@]12C; InChIKey HMDSENZCYXUARJ-YTJYYLLXSA-N; KEGG C19668
Amicyanin (cpd20919): synonyms Oxidized amicyanin; oxidized [amicyanin]; KEGG C19671; reaction: H2O + Methanamine + 2 Amicyanin <=> NH3 + Formaldehyde + 2 H+ + 2 Reduced amicyanin (rxn39269)
Reduced amicyanin (cpd20920): synonyms reduced [amicyanin]; KEGG C19672; reaction: H2O + Methanamine + 2 Amicyanin <=> NH3 + Formaldehyde + 2 H+ + 2 Reduced amicyanin (rxn39269)
3-(1-Carboxyvinyloxy)anthranilate (cpd20934): formula C10H7NO5, charge -2, mass 223.0; SMILES C=C(Oc1cccc(C(=O)[O-])c1N)C(=O)[O-]; InChIKey GGCPIKCAFSGNKM-UHFFFAOYSA-L; synonyms 2-Amino-3-[(1-carboxyethenyl)oxy]benzoate; 2-amino-3-[(1-carboxylatoethenyl)oxy]benzoate; 3-enolpyruvoylanthranilate; OPA; KEGG C19686; MetaCyc CPD-9914; ChEBI 58790; reaction: FMN + 2-amino-2-deoxyisochorismic acid => H+ + FMNH2 + 3-(1-Carboxyvinyloxy)anthranilate (rxn16403)
[beta-GlcNAc-(1->4)-Mur2Ac(oyl-L-Ala-gamma-D-Glu-L-Lys-D-Ala-D-Ala)]n (cpd20943): formula C39H65N8O20, charge -1; synonyms [beta-GlcNAc-(1->4)-Mur2Ac(oyl-L-Ala-gamma-D-Glu-L-Lys-D-Ala-D-Ala)](n); KEGG C19695; reaction: ATP + D-Aspartate + [beta-GlcNAc-(1->4)-Mur2Ac(oyl-L-Ala-gamma-D-Glu-L-Lys-D-Ala-D-Ala)]n <=> ADP + Phosphate + H+ + [beta-GlcNAc-(1->4)-Mur2Ac(oyl-L-Ala-gamma-D-Glu-6-N-(beta-D-Asp)-L-Lys-D-Ala-D-Ala)]n (rxn16433)
[beta-GlcNAc-(1->4)-Mur2Ac(oyl-L-Ala-gamma-D-Glu-6-N-(beta-D-Asp)-L-Lys-D-Ala-D-Ala)]n (cpd20944): formula C43H69N9O23, charge -2; KEGG C19696; reaction: ATP + D-Aspartate + [beta-GlcNAc-(1->4)-Mur2Ac(oyl-L-Ala-gamma-D-Glu-L-Lys-D-Ala-D-Ala)]n <=> ADP + Phosphate + H+ + [beta-GlcNAc-(1->4)-Mur2Ac(oyl-L-Ala-gamma-D-Glu-6-N-(beta-D-Asp)-L-Lys-D-Ala-D-Ala)]n (rxn16433)
Rebeccamycin (cpd20949): formula C27H21Cl2N3O7, charge 0, mass 569.0; SMILES CO[C@H]1[C@H](O)[C@@H](O)[C@H](n2c3c(Cl)cccc3c3c4c(c5c6cccc(Cl)c6[nH]c5c32)C(=O)NC4=O)O[C@@H]1CO; InChIKey QEHOIJJIZXRMAN-QZQSLCQPSA-N; synonyms 1,11-dichloro-12-(4-O-methyl-beta-D-glucopyranosyl)-12,13-dihydro-5H-indolo[2,3-a]pyrrolo[3,4-c]carbazole-5,7(6H)-dione; KEGG C19701; MetaCyc CPD-11752; ChEBI 135511; reaction: S-Adenosyl-L-methionine + 4'-O-Demethylrebeccamycin <=> S-Adenosyl-homocysteine + H+ + Rebeccamycin (rxn16413)
UDP-N-acetylmuramoyl-L-alanyl-D-glutamyl-D-lysine (cpd20967): formula C34H52N7O24P2, charge -3, mass 1007.0; SMILES CC(=O)N[C@H]1[C@@H](OP(=O)([O-])OP(=O)([O-])OC[C@H]2O[C@@H](n3ccc(=O)[nH]c3=O)[C@H](O)[C@@H]2O)O[C@H](CO)[C@@H](O)[C@@H]1O[C@H](C)C(=O)N[C@@H](C)C(=O)N[C@H](CCC(=O)N[C@H](CCCC[NH3+])C(=O)[O-])C(=O)[O-]; InChIKey WXBLSQNZKMJACT-PIRUYWTCSA-K; KEGG C19720; reaction: ATP + UDP-N-acetylmuramoyl-L-alanyl-D-glutamate + D-Lysine <=> ADP + Phosphate + H+ + UDP-N-acetylmuramoyl-L-alanyl-D-glutamyl-D-lysine (rxn16438)
5-Hydroxypyrrole-2-carboxylate (cpd20968): formula C5H4NO3, charge -1, mass 127.0; SMILES O=C([O-])c1ccc(O)[nH]1; InChIKey QAJSFWNJRLTBCG-UHFFFAOYSA-M; synonyms 5-hydroxpyrrole-2-carboxylic acid; 5-hydroxy-1H-pyrrole-2-carboxylate; 5-hydroxypyrrole-2-carboxylate anion; 5-hydroxypyrrole-2-carboxylate(1-); KEGG C19721; MetaCyc CPD-13148; ChEBI 62210; reaction: NADH + O2 + H+ + Pyrrole-2-carboxylate => H2O + NAD + 5-Hydroxypyrrole-2-carboxylate (rxn16429)
[tRNA(Ile2)]-lysidine34 (cpd20970): formula C25H39N5O21P3R2, charge -3; KEGG C19723; reaction: ATP + L-Lysine + [tRNA(Ile2)]-cytidine34 <=> H2O + PPi + AMP + [tRNA(Ile2)]-lysidine34 (rxn16439)
5-Hydroxypseudobaptigenin (cpd20974): formula C16H9O6, charge -1, mass 298.0; SMILES O=c1c(-c2cc(O)c3c(c2)OCO3)coc2cc([O-])ccc12; InChIKey BWIIKTOZYRGJBS-UHFFFAOYSA-M; synonyms 5'-hydroxy-pseudobaptigenin; 5,7-Dihydroxy-3',4'-methylenedioxyisoflavone; KEGG C19727; MetaCyc CPD-12508; reaction: NADPH + O2 + H+ + Pratensein => 2 H2O + NADP + 5-Hydroxypseudobaptigenin (rxn16444)
(-)-alpha-Gurjunene (cpd20981): formula C15H24, charge 0, mass 204.0; SMILES CC1=C2[C@H](CC1)[C@H](C)CC[C@@H]1[C@H]2C1(C)C; InChIKey SPCXZDDGSGTVAW-XIDUGBJDSA-N; synonyms (1aR,4R,4aR,7bS)-1,1,4,7-tetramethyl-1a,2,3,4,4a,5,6,7b-octahydro-1H-cyclopropa[e]azulene; KEGG C19734; MetaCyc CPD-12891; ChEBI 61699; reaction: Farnesyldiphosphate => PPi + (-)-alpha-Gurjunene (rxn16448)
(-)-endo-alpha-Bergamotene (cpd20982): formula C15H24, charge 0, mass 204.0; SMILES CC(C)=CCC[C@@]1(C)[C@H]2CC=C(C)[C@@H]1C2; InChIKey YMBFCQPIMVLNIU-KKUMJFAQSA-N; synonyms (1S,5S,6S)-2,6-dimethyl-6-(4-methylpent-3-en-1-yl)bicyclo[3.1.1]hept-2-ene; (1S,5S,6S)-alpha-bergamotene; (?)-cis-alpha-bergamotene; KEGG C19735; MetaCyc CPD-8849; ChEBI 61679; reaction: (2Z,6Z)-Farnesyl diphosphate => PPi + (-)-endo-alpha-Bergamotene (rxn16449)
(-)-gamma-Cadinene (cpd20985): formula C15H24, charge 0, mass 204.0; SMILES C=C1CC[C@H](C(C)C)[C@H]2C=C(C)CC[C@H]12; InChIKey WRHGORWNJGOVQY-RBSFLKMASA-N; synonyms (1R,4aS,8aS)-7-methyl-4-methylidene-1-(propan-2-yl)-1,2,3,4,4a,5,6,8a-octahydronaphthalene; gamma-cadinene; tau-muurolene; KEGG C19738; MetaCyc CPD-13862; ChEBI 180496, 63203; reaction: (2Z,6E)-Farnesyl diphosphate => PPi + (-)-gamma-Cadinene (rxn16452)
(+)-alpha-Barbatene (cpd20987): formula C15H24, charge 0, mass 204.0; SMILES CC1=CC[C@]2(C)C[C@H]1[C@]1(C)CCC[C@]21C; InChIKey RMKQBFUAKZOVPQ-APIJFGDWSA-N; synonyms (3aR,4R,8R,8aS)-3a,4,7,8a-tetramethyl-1,2,3,3a,4,5,8,8a-octahydro-4,8-methanoazulene; KEGG C19740; MetaCyc CPD-8235; ChEBI 61690; reaction: Farnesyldiphosphate <=> PPi + (+)-alpha-Barbatene (rxn16456)
(+)-Cubenene (cpd20988): formula C15H24, charge 0, mass 204.0; SMILES CC1=C[C@H]2C(=CC1)[C@@H](C)CC[C@@H]2C(C)C; InChIKey JUQGWBAOQUBVFP-GZBFAFLISA-N; synonyms (1S,4R,4aS)-1,6-dimethyl-4-(propan-2-yl)-1,2,3,4,4a,7-hexahydronaphthalene; KEGG C19741; MetaCyc CPD-12880; ChEBI 61685; reaction: Farnesyldiphosphate => PPi + (+)-Cubenene (rxn16457)
(+)-delta-Selinene (cpd20989): formula C15H24, charge 0, mass 204.0; SMILES CC1=C2C=C(C(C)C)CC[C@@]2(C)CCC1; InChIKey VEGYMPQCXPVQJY-OAHLLOKOSA-N; synonyms (4aR)-1,4a-dimethyl-7-(propan-2-yl)-2,3,4,4a,5,6-hexahydronaphthalene; (8aR)-4,8a-dimethyl-6-(propan-2-yl)-1,2,3,7,8,8a-hexahydronaphthalene; (8aR)-6-isopropyl-4,8a-dimethyl-1,2,3,7,8,8a-hexahydronaphthalene; eudesma-4,6-diene; KEGG C19742; MetaCyc CPD-8758; ChEBI 49279; reaction: Farnesyldiphosphate => PPi + (+)-delta-Selinene (rxn16458)
(+)-Epicubenol (cpd20991): formula C15H26O, charge 0, mass 222.0; SMILES CC1=C[C@@H]2[C@@H](C(C)C)CC[C@H](C)[C@]2(O)CC1; InChIKey COGPRPSWSKLKTF-GBJTYRQASA-N; synonyms (1R,4S,4aR,8aS)-4,7-dimethyl-1-(propan-2-yl)-1,3,4,5,6,8a-hexahydronaphthalen-4a(2H)-ol; KEGG C19744; MetaCyc CPD-12879; ChEBI 61686; reaction: H2O + Farnesyldiphosphate => PPi + (+)-Epicubenol (rxn16459)